Pathway figure: Synthetic pathway for compounds 4, 5a,b and 6a–j
Paper: PMC6268893
